A biochemical reaction

Equation:
Acetyl-CoA + GDP-4-amino-4,6-dideoxy-alpha-D-mannose <=> CoA + GDP-4-acetamido-4,6-dideoxy-alpha-D-mannose

Compounds:
- CoA (C00010, C21H36N7O16P3S)
- Acetyl-CoA (C00024, C23H38N7O17P3S)
- GDP-4-amino-4,6-dideoxy-alpha-D-mannose (C20638, C16H26N6O14P2)
- GDP-4-acetamido-4,6-dideoxy-alpha-D-mannose (C20672, C18H28N6O15P2)

Substrate-product pairs:
- CoA / Acetyl-CoA (RC00004)
- GDP-4-amino-4,6-dideoxy-alpha-D-mannose / GDP-4-acetamido-4,6-dideoxy-alpha-D-mannose (RC00166)

Pathways:
- Biosynthesis of various nucleotide sugars (map00541)
- Metabolic pathways (map01100)
- Biosynthesis of nucleotide sugars (map01250)

Modules:
- GDP-D-Rha4NAc biosynthesis, GDP-Man => GDP-D-Rha4N => GDP-D-Rha4NAc (M01020)

This reaction is acetyl-CoA:GDP-4-amino-4,6-dideoxy-alpha-D-mannose N-acetyltransferase.
KEGG reaction R10514

Enzymes:
- GDP-perosamine N-acetyltransferase (EC 2.3.1.227)

Orthologs:
- GDP-perosamine N-acetyltransferase (perB, wbdR, K17939)

Cross-references:
- RHEA: 36814
